MNXR205252: reaction in the MetaNetX namespace

Reaction: 6,7-dihydro-5-oxo-leukotriene B4 (MNXM1107222) + ATP (MNXM3) + CoA (MNXM727276) = diphosphate (MNXM11) + 5-oxo-12(R)-hydroxy-eicosa-8E,10E,14Z-trienoyl-CoA (MNXM1560397) + AMP (MNXM728294)
Mass and charge balanced.
Compounds:
- 6,7-dihydro-5-oxo-leukotriene B4 (MNXM1107222; biggM:CE5179), C20H31O4, charge -1, SMILES CCCCCC=CC[C@@H](O)C=CC=CCCC(=O)CCCC(=O)[O-]
- ATP (MNXM3; chebi:30616), C10H12N5O13P3, charge -4, SMILES NC1=NC=NC2=C1N=CN2[C@@H]1O[C@H](COP(=O)([O-])OP(=O)([O-])OP(=O)([O-])[O-])[C@@H](O)[C@H]1O
- CoA (MNXM727276; chebi:57287), C21H32N7O16P3S, charge -4, SMILES CC(C)(COP(=O)([O-])OP(=O)([O-])OC[C@H]1O[C@@H](N2C=NC3=C2N=CN=C3N)[C@H](O)[C@@H]1OP(=O)([O-])[O-])[C@@H](O)C(=O)NCCC(=O)NCCS
- diphosphate (MNXM11; chebi:33019), HO7P2, charge -3, SMILES [H]OP(=O)([O-])OP(=O)([O-])[O-]
- 5-oxo-12(R)-hydroxy-eicosa-8E,10E,14Z-trienoyl-CoA (MNXM1560397; vmhM:CE5348), C41H62N7O19P3S, charge -4, SMILES CCCCC/C=C/C[C@H](O)/C=C/C=C/CCC(=O)CCCC(=O)SCCN=C([O-])CCN=C([O-])[C@@H](O)C(C)(C)COP(=O)(O)OP(=O)(O)OC[C@@H]1O[C@H](N2C=NC3=C(N)N=CN=C32)[C@@H](O)[C@H]1OP(=O)([O-])[O-]
- AMP (MNXM728294; chebi:456215), C10H12N5O7P, charge -2, SMILES NC1=NC=NC2=C1N=CN2[C@@H]1O[C@H](COP(=O)([O-])[O-])[C@@H](O)[C@H]1O

The same reaction in each source database:
- VMH HMR_1158: Coenzyme A + ATP + 6,7-dihydro-5-oxo-leukotriene B4 => AMP + Diphosphate + 5-oxo-12(R)-hydroxy-eicosa-8E,10E,14Z-trienoyl-CoA
- VMH HMR_1160: Coenzyme A + ATP + 6,7-dihydro-5-oxo-leukotriene B4 => AMP + Diphosphate + 5-oxo-12(R)-hydroxy-eicosa-8E,10E,14Z-trienoyl-CoA
- VMH RE3335C: ATP + Coenzyme A + 6,7-dihydro-5-oxo-leukotriene B4 => AMP + Diphosphate + 5-oxo-12(R)-hydroxy-eicosa-8E,10E,14Z-trienoyl-CoA
